Pathway figure: Most prominently affected gene network in response to FA in TM 93 cells
Paper: Glucocorticoids with different chemical structures but similar glucocorticoid receptor potency regulate subsets of common and unique genes in human trabecular meshwork cells. Alissar Nehmé, et al. BMC Med Genomics. 2009;2:58-58. PMC2749862, Figure 6
Automatic matches of the figure's words to Homo sapiens gene names (unchecked): LIMCH1, PIR, MT1H, CDCA3, ANKRD36B, TMEM14A, BUB3, UBR7, MT1F, MT1E, MT1X, KIF2C, OIP5

Caption: The most prominently affected gene network in response to FA in TM 93 cells. Network was classified as: Cell Cycle, Cell-mediated Immune Response, Cellular Assembly and Organization. Regulation of this network in TM 93 cells is compared across treatment with DEX, FA or TA. Pathway contains jumonji, AT rich interactive domain 1B transcriptional repressor (JARID1B), which occupies a central position in this network. Red: induction; green: repression; white: unaffected; color intensity correlates with fold change; number: fold change. The diagram was obtained from Ingenuity Pathway Analysis (Ingenuity® Systems).
